Therapeutically targeting the AMP-activated protein kinase (AMPK) and mammalian target of rapamycin complex (mTORC1) signaling pathways in liver kinase B1 (LKB1) -/- tumors
Unravelling the connection between metabolism and tumorigenesis through studies of the liver kinase B1 tumour suppressor. David B. Shackelford. J Carcinog. 2013;12:16. PMC3779404, Figure 2

Therapeutically targeting the AMP-activated protein kinase (AMPK) and mammalian target of rapamycin complex (mTORC1) signaling pathways in liver kinase B1 (LKB1) -/- tumors. Schematic representation of therapeutic strategies targeting AMPK and the mTORC1 signaling pathway following LKB1 inactivation. (a) A representation of AMPK agonists that mimic cellular energy stress creating metabolic and oxidative stress that results in tumor cell death. (b) A representation of therapies targeting critical upstream and downstream effectors of mTORC1 in LKB1 -/- tumors
